ririwpeptide A, ririwpeptide B, ririwpeptide C biosynthetic gene cluster from Photorhabdus laumondii subsp. laumondii TTO1 (MIBiG BGC0002286)

Organism: Photorhabdus laumondii subsp. laumondii TTO1 (NCBI taxon 243265)
Biosynthetic class: NRPS, Type I
Locus: BX470251.1, positions 3646119-3662492. Evidence linking the locus to the compound: Heterologous expression
Annotation: completeness unknown, quality questionable.

Compounds
- ririwpeptide A: SMILES CC[C@H](C)[C@H](NC(=O)[C@H](N)CCCN=C(N)N)C(=O)N[C@H](CCCN=C(N)N)C(=O)N[C@@H](C(=O)N[C@@H](CC1=C[NH]C2=CC=CC=C12)C(=O)O)[C@@H](C)CC; database ids npatlas:NPA032928
- ririwpeptide B: SMILES CC[C@H](C)[C@@H](NC(=O)[C@@H](CCCN=C(N)N)NC(=O)[C@@H](NC(=O)[C@H](N)CCCN=C(N)N)C(C)C)C(=O)N[C@@H](CC1=C[NH]C2=CC=CC=C12)C(=O)O; database ids npatlas:NPA032929
- ririwpeptide C

Assembly line
Modules named Unk have no recorded position, so they may be out of order or listed twice.
Module Unk01 on plu3123 (NRPS type1): adenylation selecting arginine [Structure-based inference [PMID 31611640]]
Module Unk02 on plu3123 (NRPS type1): adenylation selecting isoleucine, valine [Structure-based inference [PMID 31611640]]
Module Unk03 on plu3123 (NRPS type1): adenylation selecting arginine [Structure-based inference [PMID 31611640]]
Module Unk04 on plu3123 (NRPS type1): adenylation selecting isoleucine [Structure-based inference [PMID 31611640]]
Module Unk05 on plu3123 (NRPS type1): adenylation selecting tryptophan [Structure-based inference [PMID 31611640]]

Genes, in cluster order
- plu3123 (CAE15497.1). predicted role: biosynthetic; domain order AMP-binding - PCP - Condensation_Dual - AMP-binding - PCP - Condensation_Dual - AMP-binding - PCP - Condensation_Dual - AMP-binding - PCP - Condensation_Dual - AMP-binding - PCP - Thioesterase

References: PMID 31611640